TIFA: innate immunity interactions
Curated in InnateDB. Organism: Homo sapiens.

- TIFA interacts with TIFA (self interaction). comigration in non denaturing gel electrophoresis, epithelial cell, embryonic kidney cell line, PMID 26068852
- TIFA interacts with TRAF6 (physical association). affinity chromatography technology, PMID 12566447; anti tag coimmunoprecipitation, T cell, T-lymphocyte cell line, PMID 26068852